Glycerolipid metabolism in Corynebacterium striatum
Subsystem of iCstr1115FB23 (BioModels MODEL2304270002), a genome-scale metabolic model of Corynebacterium striatum. It holds 10 reactions and 16 genes.

1. Alcohol dehydrogenase (glycerol) (ALCD19), EC 1.1.1.21, 1.1.1.72
   D-Glyceraldehyde + H+ + NADH <-> Glycerol + NAD+  (default)
   Genes: exaC [I6I72_08920] or I6I72_RS02295 [I6I72_02295]
   Rhea 30027, 30028; KEGG R01036; MetaNetX MNXR95709

2. Alcohol dehydrogenase  glycerol  NADP (ALCD19y), EC 1.1.1.2, 1.1.1.21, 1.1.1.372, 1.1.1.72
   D-Glyceraldehyde + H+ + NADPH <-> Glycerol + NADP+  (default)
   Genes: I6I72_RS01225 [I6I72_01225]
   Rhea 23592, 23593; KEGG R01041; MetaNetX MNXR95711

3. Glycerol kinase (GLYK), EC 2.7.1.30
   ATP + Glycerol -> ADP + Glycerol 3-phosphate + H+  (default)
   Genes: glpK [I6I72_08450]
   Rhea 21644, 21645; KEGG R00847; MetaNetX MNXR100348

4. Glycerol-3-phosphatase (G3PT), EC 3.1.3.2, 3.1.3.21
   Glycerol 3-phosphate + H2O -> Glycerol + Phosphate  (default)
   Genes: I6I72_RS13510 [I6I72_13510] or I6I72_RS11180 [I6I72_11180]
   KEGG R00841; MetaNetX MNXR99894

5. Dihydroxyacetone kinase (DHAK), EC 2.7.1.29
   ATP + Dihydroxyacetone -> ADP + Dihydroxyacetone phosphate + H+  (default)
   Genes: I6I72_RS11130 [I6I72_11130]
   Rhea 15773, 15774; KEGG R01011; MetaNetX MNXR97361

6. Dihydroxyacetone phosphotransferase (DHAPT), EC 2.7.1.121
   Dihydroxyacetone + Phosphoenolpyruvate -> Dihydroxyacetone phosphate + Pyruvate  (default)
   Genes: (dhaK [I6I72_12795] and dhaL [I6I72_12800]) or (I6I72_RS12560 [I6I72_12560] and ptsP [I6I72_12575] and dhaM [I6I72_12805])
   Rhea 18381, 18382; KEGG R01012; MetaNetX MNXR97364

7. UTP-glucose-1-phosphate uridylyltransferase (irreversible) (GALUi), EC 2.7.7.64, 2.7.7.9
   D-Glucose 1-phosphate + H+ + UTP -> Diphosphate + UDPglucose  (default)
   Genes: I6I72_RS02635 [I6I72_02635]
   Rhea 19889, 19890; KEGG R00289; MetaNetX MNXR143121

8. D-Glyceraldehyde dehydrogenase (GLYALDDr), EC 1.2.1.3
   D-Glyceraldehyde + H2O + NAD+ -> (R)-Glycerate + 2 H+ + NADH  (default)
   Genes: I6I72_RS07485 [I6I72_07485] or exaC [I6I72_08920]
   Rhea 30783, 30784; KEGG R01752; MetaNetX MNXR100310

9. Glycerate kinase (GLYCK), EC 2.7.1.31
   ATP + (R)-Glycerate -> 3-Phospho-D-glycerate + ADP + H+  (default)
   Genes: I6I72_RS12845 [I6I72_12845] or I6I72_RS11950 [I6I72_11950]
   Rhea 23516, 23517; KEGG R01514; MetaNetX MNXR100328

10. Glycerate kinase (GLYCK2), EC 2.7.1.165, 2.7.1.31
   ATP + (R)-Glycerate -> D-Glycerate 2-phosphate + ADP + H+  (default)
   Genes: I6I72_RS12845 [I6I72_12845] or I6I72_RS11950 [I6I72_11950]
   Rhea 27377, 27378; KEGG R08572; MetaNetX MNXR100329